Vif-mediated degradation of APOBEC3G

Organism: Homo sapiens
Source: Reactome R-HSA-180585

The HIV-1 accessory protein Vif (Viral infectivity factor) is required for the efficient infection of primary cell populations (e.g., lymphocytes and macrophages) and 'non-permissive' cell lines. Vif neutralises the host DNA editing enzyme, APOBEC3G, in the producer cell. Indeed, in the absence of a functional Vif, APOBEC3G is selectively incorporated into the budding virions and in the next cycle of infection leads to the deamination of deoxycytidines (dC) within the minus-strand cDNA during reverse transcription (Sheehy et al 2003; Li et al., 2005 ; Stopak et al. 2003).
Deamination changes cytidine to uracil and thus results in G to A transitions and stop codons in the provirus. The aberrant cDNAs produced in the infected cell can either be integrated in form of non-functional proviruses or degraded. Vif counteracts the antiviral activity of APOBEC3G by associating directly with it and promoting its polyubiquitination and degradation by the 26S proteasome.
Vif binds APOBEC3G and recruits it into an E3 ubiquitin-enzyme complex composed by the cytoplasmic proteins Cullin5, Rbx, ElonginC and ElonginB (Yu et al., 2003) . Thus, in the presence of Vif, APOBEC3G incorporation into the virion is minimal.
References, PMID: 15781449, 14528300, 16354571, 14564014, 12167863, 14527406

Part of: Host Interactions of HIV factors

Steps in order:

Step 1: Association of Vif with APOBEC3G
Inputs: APOBEC3G + VIF (P69723) protein
Outputs: Vif:APOBEC3G complex
Compartment: cytosol
The HIV-1 Vif protein associates with the DNA editing enzyme APOBEC3G Marin et al) . The binding site has not yet been mapped but emerging evidence suggest that the N-terminal lregion of Vif is essential for APOBEC3G recognition (Tian et al) .
Substitution of a single amino acid in the human APOBEC3G (Asp128Lys) abolishes binding and renders it resistant to HIV-1 Vif (Schrofelbauer et al; Bogerd et al.).
Where:
  APOBEC3G = any of APOBEC3G-3, APOBEC3G
  Vif:APOBEC3G complex = complex of APOBEC3G, VIF (P69723) protein
References, PMID: 16501124, 14978281, 14999100, 14528301
Leads to: step 2

Step 2: Association of APOBEC3G:Vif with the Cul5-SCF complex
Inputs: Vif:APOBEC3G complex + Cul5-SCF complex
Outputs: APOBEC3G:Vif:Cul5:SCF complex
Compartment: cytosol
The interaction between Vif and the E3 ubiquitin ligase complex (Cullin5, Elongin B and Elongin C, and Rbx1) takes place through direct binding of the SOCS box motif in the viral protein Vif to the host protein Elongin C. Moreover, a conserved HCCH motif in Vif allows binding to Cullin 5.
Where:
  Cul5-SCF complex = complex of RBX1, CUL5, ELOC, ELOB
  APOBEC3G:Vif:Cul5:SCF complex = complex of Vif:APOBEC3G complex, Cul5-SCF complex
References, PMID: 14564014, 15574592, 16530799
Leads to: step 3

Step 3: Multi-ubiquitination of APOBEC3G
Inputs: APOBEC3G:Vif:Cul5:SCF complex + 3 ubiquitin
Outputs: multi-ubiquitinated APOBEC3G:Vif:Cul5:SCF complex
Compartment: cytosol
Catalysed by: APOBEC3G:Vif:Cul5:SCF complex, ubiquitin-protein transferase activity (active unit: Cul5-SCF complex) (EC 6.3.2.19)
APOBEC3G is multi-ubiquitinated by the Vif-Cul5-SCF complex.
Where:
  ubiquitin = any of RPS27A(1-76), UBA52(1-76), UBB(1-76), UBB(77-152), UBB(153-228), UBC(1-76), UBC(77-152), UBC(153-228), UBC(229-304), UBC(305-380), UBC(381-456), UBC(457-532), UBC(533-608), UBC(609-684)
  multi-ubiquitinated APOBEC3G:Vif:Cul5:SCF complex = complex of APOBEC3G:Vif:Cul5:SCF complex, 3 ubiquitin
References, PMID: 15781449
Leads to: step 4

Step 4: Proteosome-mediated degradation of APOBEC3G
Inputs: multi-ubiquitinated APOBEC3G:Vif:Cul5:SCF complex
Outputs: Vif:Cul5:SCF complex + 3 ubiquitin
Compartment: cytosol
Catalysed by: 26S proteasome, endopeptidase activity
Following multi-ubiquitination by the Vif-Cul5-SCF complex, APOBEC3G is degraded by the 26S proteasome.
Where:
  Vif:Cul5:SCF complex = complex of Cul5-SCF complex, VIF (P69723) protein
  26S proteasome = complex of 20S CP, 19S regulatory particle
  20S CP = complex of 2 20S CP inner ring, 2 20S CP outer ring
  20S CP inner ring = complex of PSMB3, PSMB7, PSMB5, PSMB6, PSMB4, PSMB2, PSMB1
  20S CP outer ring = complex of PSMA6, PSMA3, PSMA7, PSMA1, PSMA5, PSMA2, PSMA4
  19S regulatory particle = complex of 19S RP lid, 19S RP base
  19S RP lid = complex of PSMD8, LP2
  LP2 = complex of 19S RP Lid Module 1, 19S RP LP3
  19S RP Lid Module 1 = complex of PSMD11, RPN8:RPN5:RPN9:RPN11
  RPN8:RPN5:RPN9:RPN11 = complex of PSMD14, PSMD7, PSMD12, PSMD13
  19S RP LP3 = complex of PSMD6, PSMD3, SEM1
  19S RP base = complex of ADRM1, PSMD1, RPT5:RPT4, PSMC2:PSMC1:PSMD2, RPT3:RPT6
  RPT5:RPT4 = complex of PSMC6, PSMC3
  PSMC2:PSMC1:PSMD2 = complex of RPT1:RPT2, PSMD2
  RPT1:RPT2 = complex of PSMC1, PSMC2
  RPT3:RPT6 = complex of PSMC5, PSMC4
References, PMID: 15781449, 14528300, 14564014

Participating genes (41): ADRM1, APOBEC3G, CUL5, ELOB, ELOC, PSMA1, PSMA2, PSMA3, PSMA4, PSMA5, PSMA6, PSMA7, PSMB1, PSMB2, PSMB3, PSMB4, PSMB5, PSMB6, PSMB7, PSMC1, PSMC2, PSMC3, PSMC4, PSMC5, PSMC6, PSMD1, PSMD11, PSMD12, PSMD13, PSMD14, PSMD2, PSMD3, PSMD6, PSMD7, PSMD8, RBX1, RPS27A, SEM1, UBA52, UBB, UBC
HIV-1 M:B_HXB2R genes: vif